EC 2.1.3.9: N-acetylornithine carbamoyltransferase (BRENDA)
Reaction: Carbamoyl phosphate + N2-Acetyl-L-ornithine = phosphate + N-acetyl-L-citrulline
Class: Transferases > Transferring one-carbon groups > Carboxy- and carbamoyltransferases
Synonyms: acetylornithine transcarbamylase, AOTC, AOTCase, MJ0366, More, N-acetyl-L-ornithine transcarbamylase, N-acetylornithine carbamoyltransferase, N-acetylornithine transcarbamoylase, N-acetylornithine transcarbamylase
BRENDA pathways: arginine metabolism
MetaCyc pathways: L-arginine biosynthesis III (via N-acetyl-L-citrulline)

Protein:
- Xanthomonas campestris, Methanocaldococcus jannaschii [Shi 2005, Shi 2006, Skrbic 2012, Sriramoju 2018, Shi 2015]
- argF' (Q8P8J2); Xanthomonas campestris [Sulkowska 2008, Li 2010]

Reaction and mechanism:
- carbamoyl phosphate + N2-acetyl-L-ornithine = phosphate + N-acetyl-L-citrulline (substrate binding and catalytic mechanism, modeling of the transition state complex); Xanthomonas campestris [Shi 2006]

Natural substrates and products:
- arginine biosynthesis; Xanthomonas campestris [Sulkowska 2008]
- the enzyme is essential in the arginine biosynthesis in several eubacteria; Xanthomonas campestris [Shi 2006]
- carbamoyl phosphate + N2-acetyl-L-ornithine -> phosphate + N-acetyl-L-citrulline; Xanthomonas campestris [Shi 2006, Sriramoju 2018, Shi 2015]

Substrates and products:
- carbamoyl phosphate + N2-acetyl-L-ornithine -> phosphate + N-acetyl-L-citrulline; Xanthomonas campestris [Shi 2005]

Function:
- Lys302 is post-translationally carboxylated. The carboxyl group on Lys302 forms a strong hydrogen bonding network with surrounding active site residues, Lys252, Ser253, His293, and Glu92 from the adjacent subunit either directly or via a water molecule. The carboxyl group is involved in binding N-acetyl-L-ornithine via a water molecule. The posttranslational modification of lysine 302 has an important role in catalysis; Xanthomonas campestris [Li 2010]
- stochastic simulations of coarse-grained protein models used to investigate the propensity to form knots in early stages of protein folding, comparison of natively-knotted N-acetylornithine carbamoyltransferase, AOTCase, and an unknotted ornithine carbamoyltransferase, OTCase, EC 2.1.3.3, protein and amino acid interactions, mechanism, overview. The different entanglement of the two transcarbamylases follows from the tendency of the C-terminal to point away from (for OTCase) or approach and eventually thread (for AOTCase) other regions of partly-folded protein. The analysis of the OTCase/AOTCase pair clarifies that natively-knotted proteins can spontaneously knot during early folding stages and that non-native sequence-dependent interactions are important for promoting and disfavouring early knotting events. Knotting usually results from the threading of the C-terminal through loops present in the loose protein globule. Simulation of the early folding process of the two transcarbamylases, non-native interactions, kinetics, and modeling, overview; Methanocaldococcus jannaschii [Skrbic 2012]
- evolution (AOTCase is involved in an arginine biosynthesis pathway in plant pathogens of the Xanthomonadaceae family such as Xylella and Xanthomonas); Xanthomonas campestris [Li 2010]
- metabolism (AOTCase is involved in an arginine biosynthesis pathway in plant pathogens of the Xanthomonadaceae family such as Xylella and Xanthomonas); Xanthomonas campestris [Li 2010]
- physiological function (arginine biosynthesis); Xanthomonas campestris [Sulkowska 2008]

Post-translational modification:
- side-chain modification (Lys302 is post-translationally carboxylated. The carboxyl group on Lys302 forms a strong hydrogen bonding network with surrounding active site residues, Lys252, Ser253, His293, and Glu92 from the adjacent subunit either directly or via a water molecule. The carboxyl group is involved in binding N-acetyl-L-ornithine via a water molecule); Xanthomonas campestris [Li 2010]

Variants:
- computer model of molecular dynamic; Xanthomonas campestris [Sulkowska 2008]
- K302A (site-directed mutagenesis, the mutant shows slightly reduced activity compared to the wild-type enzyme); Xanthomonas campestris [Li 2010]
- K302E (site-directed mutagenesis, the mutant shows reduced activity compared to the wild-type enzyme. The side-chain of Glu302 in the K302E mutant structure is well defined and anchored by hydrogen bonding interaction with the main-chain nitrogen atom of Arg298 and weakly hydrogen bonded to the main-chain nitrogen atom of Ser253); Xanthomonas campestris [Li 2010]
- K302R (site-directed mutagenesis, the mutant shows highly reduced activity compared to the wild-type enzyme); Xanthomonas campestris [Li 2010]

Crystal structure:
- crystal structure in presence and absence of N-acetylcitrulline; Xanthomonas campestris [Shi 2005]
- purified recombinant enzyme in binary complex with its substrates, carbamoyl phosphate or N-acetyl-L-ornithine, and in ternary complex with carbamoyl phosphate and N-acetyl-L-norvaline, hanging drop vapour diffusion method, preparation by mixing of 0.002 ml of 12 mg/ml protein solution with an equal volume of reservoir solution containing the ligands, cryoprotection, X-ray diffraction structure determination and analysis at 1.8-1.95 A resolution, modeling of the transition state complex; Xanthomonas campestris [Shi 2006]
- wild-type and mutant AOTCase complexed with bisubstrate analogue Ndelta-(phosphonoacetyl)-Nalpha-acetyl-L-ornithine, hanging drop vapor diffusion method, mixing of 0.002 ml 10 mg/ml protein in solution with 0.0016 ml of reservoir solution and 0.0004 ml 10 mM ligand solution. The reservoir solution contains 20% w/v PEG 3350, 0.2 M lithium sulfate, and 0.1 M Bis-Tris, pH 6.0, X-ray diffraction structure determination and analysis at 1.8-2.2 A resolution, molecular replacement; Xanthomonas campestris [Li 2010]

Cloning:
- expression in Escherichia coli; Xanthomonas campestris [Shi 2005]
- recombinant expression of wild-type and mutant enzymes in Escherichia coli; Xanthomonas campestris [Li 2010]

Purification:
- recombinant wild-type and mutant enzymes from Escherichia coli; Xanthomonas campestris [Li 2010]

Names used:
- the enzyme is a member of the transcarbamoylase superfamily; Xanthomonas campestris [Shi 2006]
- acetylornithine transcarbamylase; Xanthomonas campestris [Shi 2005]
- AOTC; Xanthomonas campestris [Shi 2005, Sriramoju 2018]
- AOTCase; Xanthomonas campestris, Methanocaldococcus jannaschii [Shi 2006, Sulkowska 2008, Li 2010, Skrbic 2012, Shi 2015]
- MJ0366; Methanocaldococcus jannaschii [Skrbic 2012]
- N-acetyl-L-ornithine transcarbamylase; Xanthomonas campestris [Li 2010, Sriramoju 2018, Shi 2015]
- N-acetylornithine carbamoyltransferase; Methanocaldococcus jannaschii [Skrbic 2012]
- N-acetylornithine transcarbamoylase; Xanthomonas campestris [Shi 2006]
- N-acetylornithine transcarbamylase; Xanthomonas campestris [Shi 2005, Sulkowska 2008]

References:
[Shi 2005] Shi, D.; Morizono, H.; Yu, X.; Roth, L.; Caldovic, L.; Allewell, N.M.; Malamy, M.H.; Tuchman, M. Crystal structure of N-acetylornithine transcarbamylase from Xanthomonas campestris: a novel enzyme in a new arginine biosynthetic pathway found in several eubacteria (2005), J. Biol. Chem., 280, 14366-14369.
[Shi 2006] Shi, D.; Yu, X.; Roth, L.; Morizono, H.; Tuchman, M.; Allewell, N.M. Structures of N-acetylornithine transcarbamoylase from Xanthomonas campestris complexed with substrates and substrate analogs imply mechanisms for substrate binding and catalysis (2006), Proteins, 64, 532-542.
[Sulkowska 2008] Sulkowska, J.I.; Sulkowski, P.; Szymczak, P.; Cieplak, M. Stabilizing effect of knots on proteins (2008), Proc. Natl. Acad. Sci. USA, 105, 19714-19719.
[Li 2010] Li, Y.; Yu, X.; Ho, J.; Fushman, D.; Allewell, N.M.; Tuchman, M.; Shi, D. Reversible post-translational carboxylation modulates the enzymatic activity of N-acetyl-L-ornithine transcarbamylase (2010), Biochemistry, 49, 6887-6895.
[Skrbic 2012] Skrbic, T.; Micheletti, C.; Faccioli, P. The role of non-native interactions in the folding of knotted proteins (2012), PLoS Comput. Biol., 8, e1002504.
[Sriramoju 2018] Sriramoju, M.K.; Yang, T.J.; Hsu, S.D. Comparative folding analyses of unknotted versus trefoil-knotted ornithine transcarbamylases suggest stabilizing effects of protein knots (2018), Biochem. Biophys. Res. Commun., 503, 822-829 .
[Shi 2015] Shi, D.; Allewell, N.M.; Tuchman, M. From genome to structure and back again a family portrait of the transcarbamylases (2015), Int. J. Mol. Sci., 16, 18836-18864 .